Causal activity model. Organism: Danio rerio.

1. activity of rab5c [mutant phenotype: PMID 32275659]
   part of: hematopoietic stem cell proliferation [PMID 32275659]

Gene products: rab5c

Model: enabled by rab5c Drer